Text mining of the figure suggests these Homo sapiens genes: TRAF6, NEK7, NLRP3, CD44

Caption: Overview of DAMPs activating the NLRP3 inflammasome. The first step in the 2-step process involves activation and translocation of NFκB into the nucleus to regulate the transcription of the oligomerization-like receptor pyrin-domain-containing protein 3 (NLRP3) inflammasome genes. The second step is actuation of NLRP3 inflammasome mediated by (a) DAMPs such as biglycan, LMW hyaluronan, uric acid, and Aβ to release cathepsin from lysosomal degradation; (b) K+ efflux via P2X7 receptor activation by DAMPs such as biglycan, ATP, Aβ, and cathelicidin; and (c) CD44 activation by LMW hyaluronan caspase-1 signaling pathway leading to caspase-1 activity and the release of mature IL-1β.
Paper: Damage-Associated Molecular Patterns (DAMPs) in Retinal Disorders. Binapani Mahaling, et al. Int J Mol Sci. 2022 Mar;23(5):2591. PMC8910759, F3
Pathway figure: Damage-Associated Molecular Patterns (DAMPs) in Retinal Disorders
